MNXR130047: lactoylglutathione lyase

Reaction: N1-Glutathionylspermidine-methylglyoxal hemithioacetal = S-Lactoylglutathionylspermidine
Not balanced or not checked.
Compounds:
- N1-Glutathionylspermidine-methylglyoxal hemithioacetal (MNXM168617; sabiorkM:25820)
- S-Lactoylglutathionylspermidine (MNXM169070; sabiorkM:25826)
EC numbers: 4.4.1.5 (lactoylglutathione lyase)

The same reaction in each source database:
- SABIO-RK 10793: N1-Glutathionylspermidine-methylglyoxal hemithioacetal = S-Lactoylglutathionylspermidine
